Ligand: CEP-33779
Type: synthetic organic

Targets:
Janus kinase 2 [JAK2] (inhibitor, inhibition, selective; pIC50 8.7; human; PMID 22594690)
Janus kinase 3 [JAK3] (inhibitor, inhibition; pIC50 6.8; human; PMID 22594690)